MetaCyc pathway: superpathway of pyrimidine deoxyribonucleoside salvage

20 reactions in ModelSEED biochemistry, ordered through shared intermediates.

1. rxn01143 | ATP:thymidine 5'-phosphotransferase | ATP + Thymidine <=> ADP + H+ + dTMP | EC 2.7.1.21
2. rxn01513 | ATP:dTMP phosphotransferase | ATP + dTMP <=> ADP + dTDP | EC 2.7.4.12, 2.7.4.13, 2.7.4.9; dG'0 -0.2 +/- 0.0 kcal/mol (openTECR)
3. rxn01512 | ATP:dTDP phosphotransferase | ATP + dTDP <=> ADP + TTP | EC 2.7.4.6; dG'0 -0.3 +/- 1.5 kcal/mol (dGPredictor)
4. rxn36688 | Ara-C kinase | TTP + Deoxycytidine <=> H+ + dCMP + dTDP | EC 2.7.1.74
5. rxn01219 | ATP:dCMP phosphotransferase | ATP + dCMP <=> ADP + dCDP | EC 2.7.4.14, 2.7.4.25; dG'0 -0.2 +/- 0.0 kcal/mol (openTECR)
6. rxn01673 | ATP:dCDP phosphotransferase | ATP + dCDP <=> ADP + dCTP | EC 2.7.4.6; dG'0 -0.3 +/- 1.5 kcal/mol (dGPredictor)
7. rxn36683 | Ara-C kinase | dCTP + Deoxycytidine <=> H+ + dCMP + dCDP | EC 2.7.1.74
8. rxn01220 | ATP:deoxycitidine 5'-phosphotransferase | ATP + Deoxycytidine <=> ADP + H+ + dCMP | EC 2.7.1.145, 2.7.1.74; dG'0 -1.7 +/- 0.6 kcal/mol (eQuilibrator)
9. rxn36681 | Ara-C kinase | CTP + Deoxycytidine <=> H+ + CDP + dCMP | EC 2.7.1.74; dG'0 -3.0 +/- 0.8 kcal/mol (eQuilibrator)
10. rxn36682 | Ara-C kinase | dATP + Deoxycytidine <=> H+ + dADP + dCMP | EC 2.7.1.74; dG'0 -3.2 +/- 0.5 kcal/mol (eQuilibrator)
11. rxn36684 | Ara-C kinase | dGTP + Deoxycytidine <=> H+ + dCMP + dGDP | EC 2.7.1.74
12. rxn36686 | Ara-C kinase | GTP + Deoxycytidine <=> GDP + H+ + dCMP | EC 2.7.1.74; dG'0 0.1 +/- 0.7 kcal/mol (eQuilibrator)
13. rxn36687 | Ara-C kinase | ITP + Deoxycytidine <=> H+ + IDP + dCMP | EC 2.7.1.74; dG'0 -0.9 +/- 0.7 kcal/mol (eQuilibrator)
14. rxn36689 | Ara-C kinase | UTP + Deoxycytidine <=> UDP + H+ + dCMP | EC 2.7.1.74; dG'0 -1.8 +/- 0.7 kcal/mol (eQuilibrator)
15. rxn01800 | Deoxycytidine aminohydrolase | H2O + H+ + Deoxycytidine => NH3 + Deoxyuridine | EC 3.5.4.14, 3.5.4.5; dG'0 -4.6 +/- 0.6 kcal/mol (eQuilibrator)
16. rxn01518 | ATP:deoxyuridine 5'-phosphotransferase | ATP + Deoxyuridine <=> ADP + H+ + dUMP | EC 2.7.1.21; dG'0 -3.2 +/- 0.4 kcal/mol (eQuilibrator)
17. rxn01520 | 5,10-Methylenetetrahydrofolate:dUMP C-methyltransferase | 5-10-Methylenetetrahydrofolate + dUMP => dTMP + Dihydrofolate | EC 2.1.1.45
18. rxn19454 | Ara-C kinase | Deoxycytidine + Nucleoside-Triphosphates <=> H+ + dCMP + Nucleoside-Diphosphates | EC 2.7.1.74
19. rxn36685 | Ara-C kinase | dUTP + Deoxycytidine <=> H+ + dCMP + dUDP | EC 2.7.1.74; dG'0 -3.1 +/- 0.4 kcal/mol (eQuilibrator)
20. rxn47426 | unnamed reaction | dUMP + METHYLENE-THF-GLU-N <=> dTMP + DIHYDROFOLATE-GLU-N | EC 2.1.1.45

Classes: Pyrimidine Nucleotide Salvage; Pyrimidine Nucleotide Biosynthesis; Nucleoside and Nucleotide Biosynthesis

Contains: pyrimidine deoxyribonucleosides salvage; pyrimidine deoxyribonucleotide phosphorylation